Automatic matches of the figure's words to Homo sapiens gene names (unchecked): LIF, SIRT1, MYC, KLF4, HIF1A, MSC

Caption: Extracellular signaling pathways, generated in human and mouse embryonic stem cells (hPSCs and mPSCs, respectively), muscle satellite stem cells (MuSCs), induced pluripotent stem cells (iPSCs), mesenchymal stem cells (MSCs), and neural stem cells (NSCs) modulate intracellular metabolic pathways. Metabolic flux then regulates cell identity through one or more of four main pathways: epigenetics [orange], redox status [green], reactive oxygen signaling (ROS) signaling [red], hypoxia induced factor (HIF) signaling [blue]. Large arrows with open arrowheads represent activating signals while repressive signals are marked by barred lines. Grey lines represent pathways that are repressed by aerobic glycolysis or glutaminolysis. Small arrows with closed arrowheads indicate whether that adjacent pathway, metabolite, signaling molecule, epigenetic mark, or metabolite ratio is increased or decreased. Abbreviations: mouse embryonic stem cells (mESCs), leukemia inhibitory factor (LIF), PD0325901 and CHIR99021 inhibitors (2i), Jumonji C domain-containing proteins (JMJC), ten eleven translocation enzymes (TET), human embryonic stem cells (hESCs), fibroblast growth factor (FGF), muscle satellite stem cells (MuSC), ratio of oxidized to reduced nicotinamide adenine dinucleotide (NAD+:NADH), NAD-dependent deacetylase sirtuin 1 (SIRT1), octamer-binding transcription factor 4 (OCT4), Kruppel like factor 4 (KLF4), reprograming factors: OCT4, KLF4, Sex determining region Y-box 2, MYC (OKSM), estrogen-related receptor α and γ (ERRα/γ), nuclear factor, erythroid 2 like 2 (NFR2), oxidative phosphorylation (OxPhos), mesenchymal stem cells (MSCs), neural stem cells (NSCs)
Paper: METABOLIC SWITCHING AND CELL FATE DECISIONS: IMPLICATIONS FOR PLURIPOTENCY, REPROGRAMMING AND DEVELOPMENT. Tim S. Cliff, et al. Curr Opin Genet Dev. ;46:44-49. PMC5842063, F1
Pathway figure: METABOLIC SWITCHING AND CELL FATE DECISIONS: IMPLICATIONS FOR PLURIPOTENCY, REPROGRAMMING AND DEVELOPMENT
